Source: MetaCyc pathway diagram

Processes:
1. ATP + glutathionylspermidine + glutathione => ADP + H+ + trypanothione + phosphate
   catalysed by: TryS

The pathway described above is: trypanothione biosynthesis

Identifier: TRYPANOSYN-PWY
